ICI D2788
Canis lupus familiaris, Comparative Toxicogenomics Database, MeSH C082246

Effects on cell and tissue processes:
- ICI D2788 results in decreased regulation of heart rate, in Heart (PMID 7858851)
- ICI D2788 results in decreased regulation of heart rate, in Heart Atria (PMID 20601460)
- [Isoproterenol co-treated with ICI D2788] results in increased regulation of heart rate, in Heart Atria (PMID 20601460)
